Trpm6 (MGI:MGI:2675603)
GO-CAM causal activity model. Organism: Mus musculus.

Annotated activities:
- Trpm6 acts causally upstream of or within metal ion transport [direct assay: PMID 14576148]
- Trpm6 has monoatomic cation channel activity [direct assay: PMID 14576148]
Other statements:
- Trpm6 (located in apical plasma membrane) [direct assay: PMID 14576148]
- Trpm6 (located in brush border membrane) [direct assay: PMID 14576148]